Intracellular Signalling Through Prostacyclin Receptor and Prostacyclin
Source: PathBank, through Pathway Commons. Organism: Homo sapiens.
The pairs below are inferred automatically from reactions and complexes. Any citations are for those, not for the pair itself.

Relations between its molecules:
ADCY2 changes the state of PRKAR1A, PRKAR1B, PRKAR2A, PRKAR2B [PMID 1677768, 2001286, 2114169, 3104109, 6328915, 7589461 and 23 more].
GNAS changes the state of PRKAR1A, PRKAR1B [PMID 1677768, 2001286, 2114169, 3104109, 6328915, 7589461 and 26 more]; PRKAR2A, PRKAR2B [PMID 1677768, 2001286, 2114169, 3104109, 6328915, 7589461 and 23 more].
ATP is consumed under control of ADCY2 [PMID 7814360, 12834807, 14734786]; GNAS.
ATP is used to produce 3',5'-cyclic AMP [PMID 6285339, 7814360, 12724328, 12834807, 14734786, 15521361]; diphosphate(4-).
ADCY2 controls production of 3',5'-cyclic AMP [PMID 7814360, 12834807, 14734786]; diphosphate(4-).
GNAS controls production of 3',5'-cyclic AMP [PMID 11895442, 12724320, 15598656]; diphosphate(4-).
PRKACB controls transport of the chemical 3',5'-cyclic AMP.
PTGIR controls transport of the chemical prostaglandin I2.
Found in complexes with one another: GNAS, GNB1, GNGT1 [PMID 9739091, 15782186, 25733868].

Genes (10): ADCY2, GNAS, GNB1, GNGT1, PRKACB, PRKAR1A, PRKAR1B, PRKAR2A, PRKAR2B, PTGIR
Small molecules (4): 3',5'-cyclic AMP; ATP; diphosphate(4-); prostaglandin I2